Organism: Staphylococcus aureus subsp. aureus N315
Source: RegPrecise 3
Regulator type: RNA regulatory element
Size: 2 genes in 1 operons
Method: comparative genomics reconstruction; positions are relative to the first gene's start codon

Regulated operons:
- rplM-rpsI. Element: CGGTATTGTTTTATA... at -198 (score 57). Genes: rplM (SA2017): LSU ribosomal protein L13p (L13Ae); rpsI (SA2016): SSU ribosomal protein S9p (S16e).

Regulon: L13_leader regulon
Biological process: Ribosome biogenesis
Regulator family: RF00555
Regulog: L13_leader - Staphylococcaceae
